Dorsal switch protein 1 as a damage signal in insect gut immunity to activate dual oxidase via an eicosanoid, PGE2
Dorsal switch protein 1 as a damage signal in insect gut immunity to activate dual oxidase via an eicosanoid, PGE2 . Miltan Chandra Roy, et al. Front Immunol. 2022;13:994626. PMC9691268, F7

A model of PGE2 mediating DSP1/Ca2+/Duox signaling pathway in the midgut epithelium of S. exigua in response to an entomopathogenic nematode (‘NEM’) infection. Upon infection of gut epithelium by EPN, a damage-associated pattern molecule (‘DSP1’) is released to hemocoel. Released DSP1 binds to spätzle 1 (‘Spz1’) to activate the Toll9 receptor to produce PGE2 in the gut epithelium or fat body (‘FB’) by activating phospholipase A2 (‘PLA2’) [20]. The autocrine/paracrine PGE2 binds to its specific receptor (‘PGE2R’) to up-regulate cAMP, which triggers Se-Duox expression via PKA/CREB [15]. cAMP also activates phospholipase C (‘PLC’) to increase the inositol triphosphate (‘IP3’) level [19]. IP3 binds to its receptor (‘IP3R’) on the endoplasmic reticulum to release Ca2+ [19]. The released Ca2+ triggers calcium-induced calcium release from the ryanodine receptor (‘RyR’), which leads to a Ca2+ burst [19]. The up-regulated Ca2+ then activates dual oxidase (‘Duox’) to produce reactive oxygen species (‘ROS’) and finally defend NEM.
